Riboflavin biosynthesis in Prochlorococcus marinus (strain MIT 9313)

Class: Cofactor biosynthesis

Sub-pathway: riboflavin from 2-hydroxy-3-oxobutyl phosphate and 5-amino-6-(D-ribitylamino)uracil
Step 1 of 2: 6,7-dimethyl-8-ribityllumazine synthase, gene ribH (PMT_0081), UniProt Q7V977, EC 2.5.1.78
  (2S)-2-hydroxy-3-oxobutyl phosphate + 5-amino-6-(D-ribitylamino)uracil = 6,7-dimethyl-8-(1-D-ribityl)lumazine + phosphate + 2 H2O + H(+) [RHEA:26152]
  Evidence for the pathway: by sequence model
